Subunit: EBP
Organism: Homo sapiens

Complexes listed under this subunit:
1. EBP x3 [PDB; PDB:8w0s, PDB:6oht, PDB:6ohu, PDB:8w0r]